Curated chemical-gene interactions, Comparative Toxicogenomics Database
Organism: Rattus norvegicus

The compound results in decreased expression of mRNA:
- Il1b, Nos1, Rela, Tnf (PMID 25883526)

The compound results in decreased expression of protein:
- Il6, Rela, Tnf (PMID 25883526)

The compound results in increased expression of protein:
- Ace2 (PMID 28688122)

The compound results in decreased phosphorylation of protein:
- Mapk14 (PMID 25883526)

The compound results in decreased activity of protein:
- Rela (PMID 25883526)

Interactions in context:
- PD 123319 inhibits the reaction [the compound results in increased expression of ACE2 protein] (PMID 28688122)

Effects on cell and tissue processes:
- the compound results in decreased inflammatory response, in Eye (PMID 25883526)

Compound: diminazene aceturate (MeSH C003915)
